Biotin biosynthesis in Aeromonas hydrophila subsp. hydrophila (strain ATCC 7966 / DSM 30187 / BCRC 13018 / CCUG 14551 / JCM 1027 / KCTC 2358 / NCIMB 9240 / NCTC 8049)

Class: Cofactor biosynthesis

Member: 8-amino-7-oxononanoate synthase, gene bioF (AHA_1490), UniProt A0KIC7, EC 2.3.1.47
  6-carboxyhexanoyl-[ACP] + L-alanine + H(+) = (8S)-8-amino-7-oxononanoate + holo-[ACP] + CO2 [RHEA:42288]
  Cofactors: pyridoxal 5'-phosphate
  Function: Catalyzes the decarboxylative condensation of pimeloyl-[acyl-carrier protein] and L-alanine to produce 8-amino-7-oxononanoate (AON), [acyl-carrier protein], and carbon dioxide.
  Evidence for the pathway: by sequence model
Member: Pimeloyl-[acyl-carrier protein] methyl ester esterase, gene bioH (AHA_0299), UniProt A0KF11, EC 3.1.1.85
  6-carboxyhexanoyl-[ACP] methyl ester + H2O = 6-carboxyhexanoyl-[ACP] + methanol + H(+) [RHEA:42700]
  Location: Cytoplasm
  Evidence for the pathway: by sequence model

Sub-pathway: biotin from 7,8-diaminononanoate
Step 1 of 2: ATP-dependent dethiobiotin synthetase BioD, gene bioD (AHA_1492), UniProt A0KIC9, EC 6.3.3.3
  (7R,8S)-7,8-diammoniononanoate + CO2 + ATP = (4R,5S)-dethiobiotin + ADP + phosphate + 3 H(+) [RHEA:15805]
  Cofactors: Mg(2+)
  Location: Cytoplasm
  Evidence for the pathway: by sequence model
Step 2 of 2: Biotin synthase, gene bioB (AHA_1489), UniProt A0KIC6, EC 2.8.1.6
  (4R,5S)-dethiobiotin + (sulfur carrier)-SH + 2 reduced [2Fe-2S]-[ferredoxin] + 2 S-adenosyl-L-methionine = (sulfur carrier)-H + biotin + 2 5'-deoxyadenosine + 2 L-methionine + 2 oxidized [2Fe-2S]-[ferredoxin] [RHEA:22060]
  Cofactors: [4Fe-4S] cluster, [2Fe-2S] cluster
  Function: Catalyzes the conversion of dethiobiotin (DTB) to biotin by the insertion of a sulfur atom into dethiobiotin via a radical-based mechanism.
  Evidence for the pathway: by sequence model
